Curated chemical-gene interactions, Comparative Toxicogenomics Database (part 2 of 2)
Organism: Rattus norvegicus

- [Dibutyl Phthalate co-treated with Diethylhexyl Phthalate co-treated with vinclozolin co-treated with the compound co-treated with procymidone co-treated with Linuron co-treated with epoxiconazole co-treated with Dichlorodiphenyl Dichloroethylene] results in decreased expression of GABRA4 mRNA (PMID 25607892)
- [Dibutyl Phthalate co-treated with Diethylhexyl Phthalate co-treated with vinclozolin co-treated with the compound co-treated with procymidone co-treated with Linuron co-treated with epoxiconazole co-treated with Dichlorodiphenyl Dichloroethylene] results in decreased expression of GABRB1 mRNA (PMID 25607892)
- [Dibutyl Phthalate co-treated with Diethylhexyl Phthalate co-treated with vinclozolin co-treated with the compound co-treated with procymidone co-treated with Linuron co-treated with epoxiconazole co-treated with Dichlorodiphenyl Dichloroethylene] results in decreased expression of GDNF mRNA (PMID 25607892)
- [Dibutyl Phthalate co-treated with Diethylhexyl Phthalate co-treated with vinclozolin co-treated with the compound co-treated with procymidone co-treated with Linuron co-treated with epoxiconazole co-treated with Dichlorodiphenyl Dichloroethylene] results in decreased expression of GLS mRNA (PMID 25607892)
- [Dibutyl Phthalate co-treated with Diethylhexyl Phthalate co-treated with vinclozolin co-treated with the compound co-treated with procymidone co-treated with Linuron co-treated with epoxiconazole co-treated with Dichlorodiphenyl Dichloroethylene] results in decreased expression of GRIA2 mRNA (PMID 25607892)
- [Dibutyl Phthalate co-treated with Diethylhexyl Phthalate co-treated with vinclozolin co-treated with the compound co-treated with procymidone co-treated with Linuron co-treated with epoxiconazole co-treated with Dichlorodiphenyl Dichloroethylene] results in decreased expression of GRIA4 mRNA (PMID 25607892)
- [Dibutyl Phthalate co-treated with Diethylhexyl Phthalate co-treated with vinclozolin co-treated with the compound co-treated with procymidone co-treated with Linuron co-treated with epoxiconazole co-treated with Dichlorodiphenyl Dichloroethylene] results in increased expression of GRIK1 mRNA (PMID 25607892)
- [Dibutyl Phthalate co-treated with Diethylhexyl Phthalate co-treated with vinclozolin co-treated with the compound co-treated with procymidone co-treated with Linuron co-treated with epoxiconazole co-treated with Dichlorodiphenyl Dichloroethylene] results in decreased expression of GRIK2 mRNA (PMID 25607892)
- [Dibutyl Phthalate co-treated with Diethylhexyl Phthalate co-treated with vinclozolin co-treated with the compound co-treated with procymidone co-treated with Linuron co-treated with epoxiconazole co-treated with Dichlorodiphenyl Dichloroethylene] results in increased expression of GRIN1 mRNA (PMID 25607892)
- [Dibutyl Phthalate co-treated with Diethylhexyl Phthalate co-treated with vinclozolin co-treated with the compound co-treated with procymidone co-treated with Linuron co-treated with epoxiconazole co-treated with Dichlorodiphenyl Dichloroethylene] results in increased expression of GRIN2B mRNA (PMID 25607892)
- [Dibutyl Phthalate co-treated with Diethylhexyl Phthalate co-treated with vinclozolin co-treated with the compound co-treated with procymidone co-treated with Linuron co-treated with epoxiconazole co-treated with Dichlorodiphenyl Dichloroethylene] results in decreased expression of GRIP1 mRNA (PMID 25607892)
- [cyproconazole co-treated with epoxiconazole co-treated with the compound] results in increased expression of GSTA5 mRNA (PMID 29038839)
- [Dibutyl Phthalate co-treated with Diethylhexyl Phthalate co-treated with vinclozolin co-treated with the compound co-treated with procymidone co-treated with Linuron co-treated with epoxiconazole co-treated with Dichlorodiphenyl Dichloroethylene] results in increased expression of HES6 mRNA (PMID 25607892)
- [cyproconazole co-treated with epoxiconazole co-treated with the compound] results in increased expression of HSPB8 mRNA (PMID 29038839)
- [Dibutyl Phthalate co-treated with Diethylhexyl Phthalate co-treated with vinclozolin co-treated with the compound co-treated with procymidone co-treated with Linuron co-treated with epoxiconazole co-treated with Dichlorodiphenyl Dichloroethylene] results in increased expression of IGF2R mRNA (PMID 25607892)
- [Dibutyl Phthalate co-treated with Diethylhexyl Phthalate co-treated with vinclozolin co-treated with the compound co-treated with procymidone co-treated with Linuron co-treated with epoxiconazole co-treated with Dichlorodiphenyl Dichloroethylene] results in decreased expression of IL1RAPL1 mRNA (PMID 25607892)
- [Dibutyl Phthalate co-treated with Diethylhexyl Phthalate co-treated with vinclozolin co-treated with the compound co-treated with procymidone co-treated with Linuron co-treated with epoxiconazole co-treated with Dichlorodiphenyl Dichloroethylene] results in decreased expression of LRRC7 mRNA (PMID 25607892)
- [Dibutyl Phthalate co-treated with Diethylhexyl Phthalate co-treated with vinclozolin co-treated with the compound co-treated with procymidone co-treated with Linuron co-treated with epoxiconazole co-treated with Dichlorodiphenyl Dichloroethylene] results in increased expression of MAGI2 mRNA (PMID 25607892)
- [cyproconazole co-treated with epoxiconazole co-treated with the compound] results in increased expression of MANBA mRNA (PMID 29038839)
- [Dibutyl Phthalate co-treated with Diethylhexyl Phthalate co-treated with vinclozolin co-treated with the compound co-treated with procymidone co-treated with Linuron co-treated with epoxiconazole co-treated with Dichlorodiphenyl Dichloroethylene] results in increased expression of MDGA2 mRNA (PMID 25607892)
- [cyproconazole co-treated with epoxiconazole co-treated with the compound] results in increased expression of MDM2 mRNA (PMID 29038839)
- [cyproconazole co-treated with epoxiconazole co-treated with the compound] results in increased expression of MLX mRNA (PMID 29038839)
- [cyproconazole co-treated with epoxiconazole co-treated with the compound] results in increased expression of MRPS18B mRNA (PMID 29038839)
- [cyproconazole co-treated with epoxiconazole co-treated with the compound] results in increased expression of MSMO1 mRNA (PMID 29038839)
- [Dibutyl Phthalate co-treated with Diethylhexyl Phthalate co-treated with vinclozolin co-treated with the compound co-treated with procymidone co-treated with Linuron co-treated with epoxiconazole co-treated with Dichlorodiphenyl Dichloroethylene] results in decreased expression of NF1 mRNA (PMID 25607892)
- [Dibutyl Phthalate co-treated with Diethylhexyl Phthalate co-treated with vinclozolin co-treated with the compound co-treated with procymidone co-treated with Linuron co-treated with epoxiconazole co-treated with Dichlorodiphenyl Dichloroethylene] results in decreased expression of NLGN1 mRNA (PMID 25607892)
- [Dibutyl Phthalate co-treated with Diethylhexyl Phthalate co-treated with vinclozolin co-treated with the compound co-treated with procymidone co-treated with Linuron co-treated with epoxiconazole co-treated with Dichlorodiphenyl Dichloroethylene] affects the expression of NOTCH2 mRNA (PMID 25607892)
- [Dibutyl Phthalate co-treated with Diethylhexyl Phthalate co-treated with vinclozolin co-treated with the compound co-treated with procymidone co-treated with Linuron co-treated with epoxiconazole co-treated with Dichlorodiphenyl Dichloroethylene] results in increased expression of NOTCH3 mRNA (PMID 25607892)
- [Dibutyl Phthalate co-treated with Diethylhexyl Phthalate co-treated with vinclozolin co-treated with the compound co-treated with procymidone co-treated with Linuron co-treated with epoxiconazole co-treated with Dichlorodiphenyl Dichloroethylene] results in decreased expression of NOTCH4 mRNA (PMID 25607892)
- [cyproconazole co-treated with epoxiconazole co-treated with the compound] results in increased expression of NPLOC4 mRNA (PMID 29038839)
- [cyproconazole co-treated with epoxiconazole co-treated with the compound] results in increased expression of NQO1 mRNA (PMID 29038839)
- [Dibutyl Phthalate co-treated with Diethylhexyl Phthalate co-treated with vinclozolin co-treated with the compound co-treated with procymidone co-treated with Linuron co-treated with epoxiconazole co-treated with Dichlorodiphenyl Dichloroethylene] results in increased expression of NRCAM mRNA (PMID 25607892)
- [Dibutyl Phthalate co-treated with Diethylhexyl Phthalate co-treated with vinclozolin co-treated with the compound co-treated with procymidone co-treated with Linuron co-treated with epoxiconazole co-treated with Dichlorodiphenyl Dichloroethylene] results in decreased expression of NRG1 mRNA (PMID 25607892)
- [Dibutyl Phthalate co-treated with Diethylhexyl Phthalate co-treated with vinclozolin co-treated with the compound co-treated with procymidone co-treated with Linuron co-treated with epoxiconazole co-treated with Dichlorodiphenyl Dichloroethylene] results in increased expression of NRG1 mRNA (PMID 25607892)
- [Dibutyl Phthalate co-treated with Diethylhexyl Phthalate co-treated with vinclozolin co-treated with the compound co-treated with procymidone co-treated with Linuron co-treated with epoxiconazole co-treated with Dichlorodiphenyl Dichloroethylene] results in increased expression of NRXN1 mRNA (PMID 25607892)
- [Dibutyl Phthalate co-treated with Diethylhexyl Phthalate co-treated with vinclozolin co-treated with the compound co-treated with procymidone co-treated with Linuron co-treated with epoxiconazole co-treated with Dichlorodiphenyl Dichloroethylene] results in decreased expression of NRXN2 mRNA (PMID 25607892)
- [Dibutyl Phthalate co-treated with Diethylhexyl Phthalate co-treated with vinclozolin co-treated with the compound co-treated with procymidone co-treated with Linuron co-treated with epoxiconazole co-treated with Dichlorodiphenyl Dichloroethylene] results in decreased expression of NTRK2 mRNA (PMID 25607892)
- the compound inhibits the reaction [Testosterone Propionate results in increased expression of ODC1 mRNA] (PMID 12377983)
- [Dibutyl Phthalate co-treated with Diethylhexyl Phthalate co-treated with vinclozolin co-treated with the compound co-treated with procymidone co-treated with Linuron co-treated with epoxiconazole co-treated with Dichlorodiphenyl Dichloroethylene] results in decreased expression of PGR mRNA (PMID 25607892)
- [cyproconazole co-treated with epoxiconazole co-treated with the compound] results in increased expression of POR mRNA (PMID 29038839)
- [cyproconazole co-treated with epoxiconazole co-treated with the compound] results in increased expression of PPARGC1A mRNA (PMID 29038839)
- [Dibutyl Phthalate co-treated with Diethylhexyl Phthalate co-treated with vinclozolin co-treated with the compound co-treated with procymidone co-treated with Linuron co-treated with epoxiconazole co-treated with Dichlorodiphenyl Dichloroethylene] results in decreased expression of PRKN mRNA (PMID 25607892)
- [Dibutyl Phthalate co-treated with Diethylhexyl Phthalate co-treated with vinclozolin co-treated with the compound co-treated with procymidone co-treated with Linuron co-treated with epoxiconazole co-treated with Dichlorodiphenyl Dichloroethylene] results in increased expression of RELN mRNA (PMID 25607892)
- [Dibutyl Phthalate co-treated with Diethylhexyl Phthalate co-treated with vinclozolin co-treated with the compound co-treated with procymidone co-treated with Linuron co-treated with epoxiconazole co-treated with Dichlorodiphenyl Dichloroethylene] results in decreased expression of ROBO1 mRNA (PMID 25607892)
- [Dibutyl Phthalate co-treated with Diethylhexyl Phthalate co-treated with vinclozolin co-treated with the compound co-treated with procymidone co-treated with Linuron co-treated with epoxiconazole co-treated with Dichlorodiphenyl Dichloroethylene] results in decreased expression of RXRA mRNA (PMID 25607892)
- the compound inhibits the reaction [Testosterone Propionate results in increased expression of SCGB2A2 mRNA] (PMID 12377983)
- [Dibutyl Phthalate co-treated with Diethylhexyl Phthalate co-treated with vinclozolin co-treated with the compound co-treated with procymidone co-treated with Linuron co-treated with epoxiconazole co-treated with Dichlorodiphenyl Dichloroethylene] results in decreased expression of SHANK2 mRNA (PMID 25607892)
- [Dibutyl Phthalate co-treated with Diethylhexyl Phthalate co-treated with vinclozolin co-treated with the compound co-treated with procymidone co-treated with Linuron co-treated with epoxiconazole co-treated with Dichlorodiphenyl Dichloroethylene] results in decreased expression of SLC1A2 mRNA (PMID 25607892)
- [Dibutyl Phthalate co-treated with Diethylhexyl Phthalate co-treated with vinclozolin co-treated with the compound co-treated with procymidone co-treated with Linuron co-treated with epoxiconazole co-treated with Dichlorodiphenyl Dichloroethylene] results in decreased expression of SLC1A6 mRNA (PMID 25607892)
- [Dibutyl Phthalate co-treated with Diethylhexyl Phthalate co-treated with vinclozolin co-treated with the compound co-treated with procymidone co-treated with Linuron co-treated with epoxiconazole co-treated with Dichlorodiphenyl Dichloroethylene] results in decreased expression of SLIT1 mRNA (PMID 25607892)
- [Dibutyl Phthalate co-treated with Diethylhexyl Phthalate co-treated with vinclozolin co-treated with the compound co-treated with procymidone co-treated with Linuron co-treated with epoxiconazole co-treated with Dichlorodiphenyl Dichloroethylene] results in decreased expression of SPTBN2 mRNA (PMID 25607892)
- [cyproconazole co-treated with epoxiconazole co-treated with the compound] results in increased expression of STAR mRNA (PMID 28454766)
- [Dibutyl Phthalate co-treated with Diethylhexyl Phthalate co-treated with vinclozolin co-treated with the compound co-treated with procymidone co-treated with Linuron co-treated with epoxiconazole co-treated with Dichlorodiphenyl Dichloroethylene] results in increased expression of STMN2 mRNA (PMID 25607892)
- [Dibutyl Phthalate co-treated with Diethylhexyl Phthalate co-treated with vinclozolin co-treated with the compound co-treated with procymidone co-treated with Linuron co-treated with epoxiconazole co-treated with Dichlorodiphenyl Dichloroethylene] results in decreased expression of STS mRNA (PMID 25607892)
- [Dibutyl Phthalate co-treated with Diethylhexyl Phthalate co-treated with vinclozolin co-treated with the compound co-treated with procymidone co-treated with Linuron co-treated with epoxiconazole co-treated with Dichlorodiphenyl Dichloroethylene] results in increased expression of STXBP1 mRNA (PMID 25607892)
- [Dibutyl Phthalate co-treated with Diethylhexyl Phthalate co-treated with vinclozolin co-treated with the compound co-treated with procymidone co-treated with Linuron co-treated with epoxiconazole co-treated with Dichlorodiphenyl Dichloroethylene] results in increased expression of SYNGAP1 mRNA (PMID 25607892)
- [Dibutyl Phthalate co-treated with Diethylhexyl Phthalate co-treated with vinclozolin co-treated with the compound co-treated with procymidone co-treated with Linuron co-treated with epoxiconazole co-treated with Dichlorodiphenyl Dichloroethylene] affects the expression of SYP mRNA (PMID 25607892)
- [Dibutyl Phthalate co-treated with Diethylhexyl Phthalate co-treated with vinclozolin co-treated with the compound co-treated with procymidone co-treated with Linuron co-treated with epoxiconazole co-treated with Dichlorodiphenyl Dichloroethylene] results in increased expression of TGFB1 mRNA (PMID 25607892)
- [cyproconazole co-treated with epoxiconazole co-treated with the compound] results in increased expression of TIMM10B mRNA (PMID 29038839)
- [Dibutyl Phthalate co-treated with Diethylhexyl Phthalate co-treated with vinclozolin co-treated with the compound co-treated with procymidone co-treated with Linuron co-treated with epoxiconazole co-treated with Dichlorodiphenyl Dichloroethylene] results in increased expression of TSC2 mRNA (PMID 25607892)
- [cyproconazole co-treated with epoxiconazole co-treated with the compound] results in increased expression of UBQLN2 mRNA (PMID 29038839)
- [cyproconazole co-treated with epoxiconazole co-treated with the compound] results in increased expression of UGT1A1 mRNA (PMID 29038839)
- [Dibutyl Phthalate co-treated with Diethylhexyl Phthalate co-treated with vinclozolin co-treated with the compound co-treated with procymidone co-treated with Linuron co-treated with epoxiconazole co-treated with Dichlorodiphenyl Dichloroethylene] results in decreased expression of UNC5B mRNA (PMID 25607892)
- [cyproconazole co-treated with epoxiconazole co-treated with the compound] results in increased expression of XRCC5 mRNA (PMID 29038839)

Effects on cell and tissue processes:
- [cyproconazole co-treated with epoxiconazole co-treated with the compound] results in increased cholesterol biosynthetic process, in Serum (PMID 28454766)
- [cyproconazole co-treated with epoxiconazole co-treated with the compound] results in increased D-glutamyltransferase activity, in Liver (PMID 29038839)
- the compound affects estrogen metabolic process, in Plasma (PMID 37551828)
- [the compound affects estrogen metabolic process] which results in decreased abundance of Estradiol, in Plasma (PMID 37551828)
- the compound affects estrous cycle, in Vagina (PMID 37551828)
- [the compound co-treated with epoxiconazole co-treated with cyproconazole] results in increased positive regulation of cell volume, in Hepatocytes (PMID 29038839)
- the compound results in increased positive regulation of cell volume, in Hepatocytes (PMID 29038839)
- the compound affects testosterone biosynthetic process, in Fetus, Testis (PMID 33983380)
- the compound affects testosterone biosynthetic process, in Plasma (PMID 37551828)
- [the compound affects testosterone biosynthetic process] which results in decreased abundance of Testosterone, in Fetus, Testis (PMID 33983380)
- [the compound affects testosterone biosynthetic process] which results in decreased abundance of Testosterone, in Plasma (PMID 37551828)

Compound: prochloraz (MeSH C045362)
